Operon: hupB
Organism: Escherichia coli K-12 MG1655
Source: RegulonDB 14.5
Location: 461451-461723, forward strand
Promoter sequences: the transcription start is the capital letter

Genes in order:
1. hupB (b0440): DNA-binding protein HU-β

Transcription units:
- hupB, from promoter hupBp1, start -9 from hupB, sequence atataactgctgcgcgttcgtaccttgaaggattcaagtgcgatataaattataaagaggAagagaagagtgaataaatct; ends at a mapped terminator. Strong evidence, PMID 2187099.
- hupB, from promoter hupBp2 (sigma70), start -56 from hupB, sequence tcgggcttgcccttattaaggggtgttgtaaggggatggctggcctgatataactgctgcGcgttcgtaccttgaaggatt; repressed by Fis; ends at a mapped terminator. Strong evidence, PMID 2187099.
- hupB, from promoter hupBp3 (sigma70), start -119 from hupB, sequence cagggctggcaggctaattcgggcttgccagcctttttttgtctcgctaagttagatggcGgatcgggcttgcccttatta; activated by CRP-cyclic-AMP; repressed by Fis; ends at a mapped terminator. Strong evidence, PMID 2187099.
- hupB, from promoter hupBp4, start -146 from hupB, sequence acctcgcgcaaaatgcactaataaaaacagggctggcaggctaattcgggcttgccagccTttttttgtctcgctaagtta; ends at a mapped terminator. Strong evidence, PMID 2187099, 8913296.
